KCNA3 (Homo sapiens): relations recorded in Comparative Toxicogenomics Database
Pathway Commons computed the links between genes from records about chemicals. Many just mean that two genes share a chemical or a treatment in the cited papers.

KCNA3 is affected by 1,1,1-Trichloro-2-(o-chlorophenyl)-2-(p-chlorophenyl)ethane [PMID 21362439]; 17beta-estradiol [PMID 22217510]; Arsenic [PMID 25304211]; Benzethonium [PMID 21362439]; CGP 52608 [PMID 28238834]; Domiphen bromide [PMID 21362439]; S-(1,2-dichlorovinyl)-L-cysteine [PMID 35811015]; Vanadium [PMID 19000753]; Verapamil [PMID 21362439]; aflatoxin B1 [PMID 28458013]; benzo[a]pyrene [PMID 27901495]; econazole [PMID 21362439]; fluoxetine [PMID 17638537]; lipopolysaccharide [PMID 35811015]; malachite green cation [PMID 21362439]; nickel atom [PMID 24768652, 25583101]; nifedipine [PMID 17638537]; norethisterone acetate [PMID 22217510]; peptide [PMID 34051231]; reserpine [PMID 21362439]; sulforaphane [PMID 26833863]; tamoxifen [PMID 17638537, 21362439]; valproic acid [PMID 29154799].
KCNA3 is in a complex with RORA.